Organism: Yersinia pestis bv. Antiqua (strain Antiqua)

Sub-pathway: dUMP from dCTP (dUTP route)
Step 1 of 2: dCTP deaminase, gene dcd (YPA_0819), UniProt Q1C9T5, EC 3.5.4.13
  dCTP + H2O + H(+) = dUTP + NH4(+) [RHEA:22680]
  Function: Catalyzes the deamination of dCTP to dUTP.
  Evidence for the pathway: by sequence model

Pathway: dUMP biosynthesis (pyrimidine metabolism) in Yersinia pestis bv. Antiqua (strain Antiqua).
